Lauroyl-KDO2-lipid IV(A) (cpd03736) in ModelSEED biochemistry

formula C96H170N2O38P2, charge -6, mass 2022.0; SMILES CCCCCCCCCCCC(=O)O[C@H](CCCCCCCCCCC)CC(=O)N[C@H]1[C@H](OC[C@H]2O[C@H](OP(=O)([O-])[O-])[C@H](NC(=O)C[C@H](O)CCCCCCCCCCC)[C@@H](OC(=O)C[C@H](O)CCCCCCCCCCC)[C@@H]2O)O[C@H](CO[C@]2(C(=O)[O-])C[C@@H](O[C@]3(C(=O)[O-])C[C@@H](O)[C@@H](O)[C@@H]([C@H](O)CO)O3)[C@@H](O)[C@@H]([C@H](O)CO)O2)[C@@H](OP(=O)([O-])[O-])[C@@H]1OC(=O)C[C@H](O)CCCCCCCCCCC; InChIKey JVUUYJGQIVCMIU-ZODGSCPMSA-H

Synonyms: (3-deoxy-alpha-D-manno-oct-2-ulopyranosylonate)-(2->4)-(3-deoxy-alpha-D-manno-oct-2-ulopyranosylonate)-(2->6)-2-deoxy-2-[[(3R)-3-(dodecanoyloxy)tetradecanoyl]amino]-3-O-[(3R)-3-hydroxytetradecanoyl]-4-O-phosphono-beta-D-glucopyranosyl-(1->6)-2-deoxy-3-O-[(3R)-3-hydroxytetradecanoyl]-2-[[(3R)-3-hydroxytetradecanoyl]amino]-1-O-phosphono-alpha-D-glucopyranose; (KDO)2-(lauroyl)-lipid IVA; (KDO)2-(lauroyl)-lipid IVA hexaanion; (Kdo)2-(lauroyl)-lipid IVA; (Kdo)2-(lauroyl)-lipid IVA (E. coli); alpha-Kdo-(2->4)-alpha-Kdo-(2->6)-(dodecanoyl)-lipid IVA (E. coli); alpha-Kdo-(2->4)-alpha-Kdo-(2->6)-(lauroyl)-lipid IVA; alpha-Kdo-(2->4)-alpha-Kdo-(2->6)-(lauroyl)-lipid IVA (E. coli)

KEGG C06251; MetaCyc KDO2-LAUROYL-LIPID-IVA; ChEBI 61524; BiGG kdo2lipid4L

Formed in:
- kdo2-lipid a + ACP <=> Lauroyl-KDO2-lipid IV(A) + Myristoyl-ACP (rxn06848, EC 2.3.1.-)
Consumed in:
- Lauroyl-KDO2-lipid IV(A) + ACP <=> kdo2-lipid iva + Dodecanoyl-ACP (rxn06865, EC 2.3.1.-, 2.3.1.241)
- Lauroyl-KDO2-lipid IV(A) + Myristoyl-ACPs <=> kdo2-lipid a + ACP (rxn20223, EC 2.3.1.-, 2.3.1.243)